RAD17: pathway-derived functional interactions
Reactome functional interaction network. Organism: Homo sapiens.

RAD17 acts on [activation, same complex, shared input] NBN.
RAD17 acts on [activation, same reaction] TREX2.
RAD17 acts on [activation] FAAP100, FANCA, FANCB, FANCC, FANCD2, FANCE, FANCF, FANCG, FANCI, FANCL, HES1, MCM2, MDM2, UBE2T.
RAD17 acts on [catalysis, same complex, shared input] HUS1, RAD1, RAD9A, RAD9B.
RAD17 acts on [catalysis] TP53.
RAD17 acts on and is acted on by [activation, same complex, shared input] ATR.
RAD17 acts on and is acted on by [activation] CDK4.
RAD17 is acted on by [activation, same complex, shared input] ATM.
RAD17 is acted on by [activation] MCM7, YWHAZ.
RAD17 is acted on by [catalysis] ERCC1, ERCC4.
RAD17 is functionally linked, without direction, to [same complex, shared input] ATRIP, BARD1, BLM, BRCA1, BRIP1, CDC6, CEP164, CHEK1, CLSPN, DNA2, EXO1, KAT5, MRE11, RAD50, RAD51, RAD52, RBBP8, RHNO1, RMI1, RMI2, RPA1, RPA2, RPA3, SMARCAL1, TIMELESS, TIPIN, TOP3A, TOPBP1, WRN.
RAD17 is functionally linked, without direction, to [same complex] RFC2, RFC3, RFC4, RFC5.
RAD17 is functionally linked, without direction, to [shared input] BRCA2, SEM1.